RHEA:78271: (+)-delta-cadinol synthase

Enzyme classification: EC 4.2.3.212, (+)-delta-cadinol synthase
Equation: (2E,6E)-farnesyl diphosphate + H2O = (+)-delta-cadinol + diphosphate
Left side:
- (2E,6E)-farnesyl diphosphate [2-trans,6-trans-farnesyl diphosphate(3−)]: CHEBI:175763; formula C15H25O7P2, charge -3; SMILES CC(C)=CCC/C(C)=C/CC/C(C)=C/COP(=O)([O-])OP(=O)([O-])[O-]
- H2O [water]: CHEBI:15377; formula H2O, charge 0; SMILES O
Right side:
- (+)-delta-cadinol [(+)-δ-cadinol]: CHEBI:184119; formula C15H26O, charge 0; SMILES CC1=C[C@@H]2[C@@H](C(C)C)CC[C@](C)(O)[C@@H]2CC1
- diphosphate [diphosphate(3−)]: CHEBI:33019; formula HO7P2, charge -3; SMILES O=P([O-])([O-])OP(=O)([O-])O
Reaction SMILES (left to right): CC(C)=CCC/C(C)=C/CC/C(C)=C/COP(=O)([O-])OP(=O)([O-])[O-].[H]O[H]>>[H][C@@]12CCC(C)=C[C@]1([H])[C@@H](C(C)C)CC[C@]2(C)O.O=P([O-])([O-])OP(=O)([O-])O
Status: approved, chemically balanced.
Cross-references: MetaCyc RXN-24113; KEGG R13226

Enzymes curated in Swiss-Prot (3 proteins, 2 organisms):
- Boreostereum vibrans (Stereum vibrans): BvCS, Delta-cadinol synthase (A0A3G1HQN7; physiological direction left-to-right; experimental; PMID:27038475)
- Coniophora puteana (strain RWD-64-598) (Brown rot fungus): Copu5, (+)-delta-cadinol synthase Copu5 (A0A5M3MX24; physiological direction left-to-right; experimental; PMID:35440053); Copu9, (+)-delta-cadinol synthase Copu9 (A0A5M3MXY8; physiological direction left-to-right; experimental; PMID:35440053)

Literature: PMID:27038475, PMID:35440053
